Caption: Schematic representation of the metabolic pathway participating in p300 hyperphosphorylation during hypoxia.
Paper: Hypoxia-activated metabolic pathway stimulates phosphorylation of p300 and CBP in oxygen-sensitive cells. Adriana Zakrzewska, et al. J Neurochem. ;94(5):1288-1296. PMC1411962, F6
Pathway figure: Schematic representation of the metabolic pathway participating in p300 hyperphosphorylation during hypoxia
